Pathway figure: Sex-differences in prostaglandin signaling: a semi-systematic review and characterization of PTGDS expression in human sensory neurons
Paper: Sex-differences in prostaglandin signaling: a semi-systematic review and characterization of PTGDS expression in human sensory neurons. Breanna Q. Shen, et al. Sci Rep. 2023;13:4670. PMC10033690, F1
Automatic matches of the figure's words to Homo sapiens gene names (unchecked): MT-CO1, MT-CO2, PTGDS, PTGES, PTGER2, PTGER3, PTGIS, PTGIR, PGF, PTGFR, TBXA2R
Automatic matches of the figure's words to Mus musculus gene names (unchecked): mt-Co1, mt-Co2, Ptgds, Ptgdr, Ptgdr2, Ptges, Ptger2, Ptger3, Ptgis, Pgf, tp, Tbxa2r

Caption: Prostaglandins biosynthesis pathway. Cyclooxygenases (COX) metabolize arachidonic acid first to prostaglandin G2 (PGG2) and then to prostaglandin H2 (PGH2). COX1 and 2 are targeted by non-steroidal anti-inflammatory drugs (NSAIDs), which block the synthesis of prostaglandins. PGH2 is converted to prostaglandin D2 (PGD2), prostaglandin E2 (PGE2), prostaglandin I2 (PGI2), prostaglandin F2α (PGF2α) and thromboxane A2 (TXA2) by respective synthases. Each prostaglandin binds to specific receptors, which are members of the G protein-coupled receptor (GCPR) superfamily of seven transmembrane proteins, activating different downstream signaling pathways. cAMP cyclic adenosine monophosphate, IP3 inositol triphosphate.
